A compound

[Properties]
  Formula: CHCl3
  Exact mass: 117.9144
  Mol weight: 119.37

[Classification]
  Anatomical Therapeutic Chemical (ATC) classification > N NERVOUS SYSTEM > N01 ANESTHETICS > N01A ANESTHETICS, GENERAL > N01AB Halogenated hydrocarbons > N01AB02 this compound

This compound is Chloroform.
KEGG compound C13827

[Comment]
  ATC code: N01AB02

[Cross-references]
  CAS: 67-66-3
  PubChem: 854072
  PDB-CCD: MCH[PDBj]
  NIKKAJI: J2.366C
